EC 3.6.3.30: Fe3+-transporting ATPase (BRENDA)
Reaction: ATP + H2O + Fe3+/out = ADP + phosphate + Fe3+/in
Class: Hydrolases > Acting on acid anhydrides > Acting on acid anhydrides to catalyse transmembrane movement of substances
Synonyms: AtIRT1, fbpABC, Fe3+transporting ATPase, ferrisiderophore permease system, FhuCBG, Fit system, FitABCDER, hFbpABC transporter, IRT1, LeIRT1, SFU, SfuA, SitABCD, yfeABCD ABC-type transporter, YfuA